Organism: Mus musculus
Source: CORUM 5.0

Subunits:
Stx6
Stx7
Vti1b

Complex: SNARE complex (Stx6, Stx7, Vti1b)